Organism: Homo sapiens

Receptors in cell-cell communication lists:
NEO1 (Neogenin): listed by Baccin 2019 (via LIANA), CellTalkDB, Cellinker (via LIANA), ConnectomeDB2025, EMBRACE (via LIANA), LIANA consensus, LRdb, OmniPath ligrecextra, Ramilowski 2015, connectomeDB2020, iTALK; secreted ligand; literature supported; PMID 19944164, 15258590, 25938661
BMPR1B (Bone morphogenetic protein receptor type-1B): listed by CellTalkDB, EMBRACE (via LIANA), LIANA consensus, LRdb, OmniPath ligrecextra, Ramilowski 2015, iTALK; putative; PMID 32196115
BMPR2 (Bone morphogenetic protein receptor type-2): listed by CellTalkDB, EMBRACE (via LIANA), LIANA consensus, LRdb, OmniPath ligrecextra, Ramilowski 2015, iTALK; putative; PMID 32196115
HJV (Hemojuvelin): listed by CellTalkDB, EMBRACE (via LIANA), LIANA consensus, OmniPath ligrecextra; PMID 32196115
HFE2: listed by LRdb, Ramilowski 2015, iTALK; putative
CTLA4 (Cytotoxic T-lymphocyte protein 4): listed by ConnectomeDB2025; PMID 31061392
PDCD1LG2 (Programmed cell death 1 ligand 2): listed by ConnectomeDB2025; most lists have ligand and receptor the other way round; inferred from the human pair; PMID 24752301

Ligand: RGMB
Protein name: Repulsive guidance molecule B